SNC1 (SGD:S000000028)
GO-CAM causal activity model. Organism: Saccharomyces cerevisiae S288C.

Annotated activities:
- SNC1 has SNAP receptor activity [direct assay: PMID 14981247]
- SNC1 acts in endocytosis [mutant phenotype: PMID 11029060]
- SNC1 acts in exocytosis [mutant phenotype: PMID 9195971]
- SNC1 acts in vesicle fusion [direct assay: PMID 11001046]
- SNC1 acts in Golgi to plasma membrane transport [mutant phenotype: PMID 8374953]
Other statements:
- SNC1 (located in cell periphery) [high throughput direct assay: PMID 26928762]
- SNC1 (located in cellular bud neck) [direct assay: PMID 20059749]
- SNC1 (located in cellular bud) [high throughput direct assay: PMID 26928762]
- SNC1 (located in endosome) [direct assay: PMID 16452633]
- SNC1 (located in plasma membrane) [direct assay: PMID 10637288]
- SNC1 (located in trans-Golgi network) [direct assay: PMID 16452633]
- SNC1 (located in transport vesicle membrane) [direct assay: PMID 10637288]
- SNC1 (part of SNARE complex) [direct assay: PMID 9195974]